Reaction: N(6)-L-threonylcarbamoyladenosine(37) in tRNA + (sulfur carrier)-SH + AH2 + 2 S-adenosyl-L-methionine = 2-methylsulfanyl-N(6)-L-threonylcarbamoyladenosine(37) in tRNA + (sulfur carrier)-H + S-adenosyl-L-homocysteine + 5'-deoxyadenosine + A + L-methionine
Not balanced or not checked.
Compounds:
- N(6)-L-threonylcarbamoyladenosine(37) in tRNA (MNXM1089943; rheaG:10163)
- (sulfur carrier)-SH (MNXM1090952; rheaG:14737)
- AH2 (MNXM1105763; chebi:17499), H4*, charge 0, SMILES [H][*]([H])([H])[H]
- S-adenosyl-L-methionine (MNXM1363767; chebi:59789), C15H23N6O5S, charge 1, SMILES C[S+](CC[C@H]([NH3+])C(=O)[O-])C[C@H]1O[C@@H](N2C=NC3=C2N=CN=C3N)[C@H](O)[C@@H]1O
- 2-methylsulfanyl-N(6)-L-threonylcarbamoyladenosine(37) in tRNA (MNXM1090239; rheaG:11092)
- (sulfur carrier)-H (MNXM1090953; rheaG:14739)
- S-adenosyl-L-homocysteine (MNXM1102167; chebi:57856), C14H20N6O5S, charge 0, SMILES NC1=NC=NC2=C1N=CN2[C@@H]1O[C@H](CSCC[C@H]([NH3+])C(=O)[O-])[C@@H](O)[C@H]1O
- 5'-deoxyadenosine (MNXM1103313; chebi:17319), C10H13N5O3, charge 0, SMILES C[C@H]1O[C@@H](N2C=NC3=C2N=CN=C3N)[C@H](O)[C@@H]1O
- A (MNXM35; chebi:13193), H4*, charge 0, SMILES [H][*]([H])([H])[H]
- L-methionine (MNXM738804; chebi:57844), C5H11NO2S, charge 0, SMILES CSCC[C@H]([NH3+])C(=O)[O-]

The same reaction in each source database:
- Rhea: N(6)-L-threonylcarbamoyladenosine(37) in tRNA + (sulfur carrier)-SH + AH2 + 2 S-adenosyl-L-methionine = 2-methylsulfanyl-N(6)-L-threonylcarbamoyladenosine(37) in tRNA + (sulfur carrier)-H + 5'-deoxyadenosine + L-methionine + A + S-adenosyl-L-homocysteine + 2 H(+)

Names: tRNA (N(6)-L-threonylcarbamoyladenosine(37)-C(2))-methylthiotransferase
EC numbers: 2.8.4.5 (tRNA (N(6)-L-threonylcarbamoyladenosine(37)-C(2))-methylthiotransferase)
Source identifiers: Rhea 37075
MetaNetX MNXR167260
